6,7,4'-trihydroxyisoflavone biosynthesis

Organisms with evidence: Glycine max, Glycyrrhiza glabra, Trifolium pratense
Source: PlantCyc 17.0

Identifier: PWY-5061
Pathway class: Isoflavonoid Biosynthesis
Linked pathways: (2S)-liquiritigenin -> isoflavonoid biosynthesis I
Expected taxonomic range: Fabaceae
References: PMID 11027686, 9648734, 15734910

Summary:
General background: Isoflavonoids represent a subclass within the complex structured division of flavanoids being involved in fundamental processes of plants such as growth, development and defence against pathogens. The elaboration of the flavonoid skeleton is applied by a variety of enzymes typical for those branching pathways, most importantly the cytochrome P450 dependent monooxygenases introducing hydroxyl groups to the phenylchromanone (flavonoids) and 3-phenylchromane (isoflavonoids) structures. Soybean (Glycine max) produces a variety of isoflavonoid compounds possessing 6,7-dihydroxy substitution patterns on ring A, e.g. glycitein (glycitein) and afrormosin (afrormosin). Moreover, hydroxyl groups at position 6 of the A-ring are found in several flavonoid classes including flavones, flavonols and anthocyanins. Therefore, it has been assumed that a flavonoid 6-hydroxylase should exist to carry out the respective regiospecific monooxygenation on ring A [PMID 11027686]. This pathway describes the formation of 6,7,4'-trihydroxyisoflavone in soybean through the catalytic activity of a flavonoid 6-hydroxylase executing the entry reaction to a pathway which metabolic sequence parallels the formation of 7,4'-dihydroxyflavone (daidzein) from liquiritigenin (isoflavonoid biosynthesis I). About the pathway: The formation of 6,7,4'-trihydroxyisoflavone is mostly executed by pathway-specific cytochrome P450 dependent monooxygenases and starts with the hydroxylation of the 6-position on ring A of flavanones such as liquiritigenin, eridictyol and naringenin. The preferred substrates of the identified flavonoid-6-hydroxylase [PMID 9648734] are flavanones but the enzyme also converts to a lesser extent flavones but not isoflavones to its 6-hydroxyl derivatives [PMID 11027686]. The resulting trihydroxyflavanone is converted to an intermediate 2-hydroxyisoflavanone (2,6,7,4'-tetrahydroxyisoflavanone) by isoflavone synthase (IFS) catalyzing a unique 2,3 aryl ring migration. It has been found that the recombinant IFS (CYP93C1v2) efficiently used 6,7,4'-trihydroxyflavanone as substrate [PMID 11027686]. The final step involved in the formation of the isoflavonoid skeleton, i.e. 6,7,4'-trihydroxyisoflavone (this pathway) is the elimination of water from the hydroxyisoflavanone intermediate which can either be catalyzed by 2-hydroxyisoflavanone dehydratase (HID) [PMID 15734910] or may occur as spontaneous dehydration.

Reactions in order:
1. (2S)-liquiritigenin + a reduced [NADPH-hemoprotein reductase] + dioxygen => (2S)-6,7,4'-trihydroxyflavanone + an oxidized [NADPH-hemoprotein reductase] + H2O (EC 1.14.14; RXN-7654)
   enzyme: flavone-6-hydroxylase [Glycine max], encoded by CYP71D9
2. (2S)-6,7,4'-trihydroxyflavanone + a reduced [NADPH-hemoprotein reductase] + dioxygen => 2,6,7,4'-tetrahydroxyisoflavanone + an oxidized [NADPH-hemoprotein reductase] + H2O (EC 1.14.14; RXN-7655)
   enzyme: isoflavone synthase [Trifolium pratense], encoded by IFS-Tp
   enzyme: isoflavone synthase [Glycyrrhiza glabra], encoded by CYP Ge-8
3. 2,6,7,4'-tetrahydroxyisoflavanone => 6,7,4'-trihydroxyisoflavone + H2O (EC 4.2.1; RXN-7656)
   no enzyme is linked to this step in the database

Genes (3): CYP71D9, IFS-Tp, CYP Ge-8
